Automatic matches of the figure's words to Homo sapiens gene names (unchecked): ST3GAL4, IL6R, IL6, TNF, B3GNT2

Caption: The Flowchart describes renoprotective effect of the recombinant anti-IL-6R fusion proteins (VHH-0031) by inhibiting IL6R/JAK2/STAT3 signaling pathway in diabetic nephropathy. The red of the flowchart is express that the high glucose induces kidney injury and upregulates IL6R/JAK2/STAT3 signaling pathway. After treated by anti-IL-6R fusion proteins (VHH-0031) downregulates IL6R/JAK2/STAT3 signaling pathway. The above improvement results are reflected in green.
Paper: Renoprotective Effect of the Recombinant Anti-IL-6R Fusion Proteins by Inhibiting JAK2/STAT3 Signaling Pathway in Diabetic Nephropathy. Nanwen Zhang, et al. Front Pharmacol. 2021;12:681424. PMC8155588, F7
Pathway figure: Renoprotective Effect of the Recombinant Anti-IL-6R Fusion Proteins by Inhibiting JAK2/STAT3 Signaling Pathway in Diabetic Nephropathy
